cuticular wax biosynthesis

Source: MetaCyc pathway diagram

Processes:
1. 2 H+ + 2 NADPH + a very long chain fatty acyl-CoA => a very long chain alcohol + coenzyme A + 2 NADP+
   catalysed by: alcohol-forming fatty acyl-CoA reductase [endoplasmic reticulum membrane]
2. a very long chain alcohol + a long-chain acyl-CoA => a very-long-chain alcohol--long-chain acyl wax ester + coenzyme A
   catalysed by: wax ester synthase [endoplasmic reticulum membrane]
3. a very long chain fatty acyl-CoA + NADPH + H+ => coenzyme A + a very-long-chain aldehyde + NADP+
4. a very-long-chain aldehyde => a very long-chain alkane + CO
   catalysed by: fatty aldehyde decarbonylase
5. an alkane => a secondary alcohol
   catalysed by: midchain alkane hydroxylase [endoplasmic reticulum membrane]
6. A + a secondary alcohol => a ketone + A(H2)

Identifier: PWY-282
